Type: synthetic organic, approved drug

Targets:
Sodium/glucose cotransporter 1 [SLC5A1] (inhibitor, inhibition; pIC50 5.7; human; PMID 21449606)
Sodium/glucose cotransporter 2 [SLC5A2] (inhibitor, inhibition, selective; pIC50 9.1; human; PMID 21449606)

Ligand: ertugliflozin